Reaction: UDPglucose + Cyanidin <-> UDP + Cyanidin 3-O-glucoside (SABIO-RK)
Pathways: Anthocyanin biosynthesis; Biosynthesis of secondary metabolites; Flavonoid biosynthesis
KEGG Reaction: R06535